A KEGG ortholog group

Pathways
Teichoic acid biosynthesis (map00552)

This ortholog is polyisoprenyl-teichoic acid--peptidoglycan teichoic acid transferase.
KEGG ortholog K01005
Symbol: tagT_U_V
EC: 2.7.8.-

Genes in model organisms
Bacillus subtilis subsp. subtilis 168: yvhJ, lytR, ywtF
Synechocystis sp. PCC 6803: lytR, psr

Cross-references
COG: COG1316

References
Kawai Y et al. A widespread family of bacterial cell wall assembly proteins. EMBO J 30:4931-41 (2011) doi:10.1038/emboj.2011.358
